Pathway figure: Hypothetical signaling pathway linking cytochrome P-450 (CYP) 4 activation and 20-HETE-induced protection from apoptosis
Paper: 20-HETE increases survival and decreases apoptosis in pulmonary arteries and pulmonary artery endothelial cells. Anuradha Dhanasekaran, et al. Am J Physiol Heart Circ Physiol. 2009 Mar;296(3):H777-H786. PMC2660237, Fig. 14
Possible Homo sapiens genes, matched automatically to the figure's text: PIK3CB, PIK3R4, PIK3CA, PIK3CD, PIK3CG, PIK3R5, RAC1, PIK3R6, PIK3R3, AKT3, PI3, AKT2, RAC3, AKT1, RHOG, RAC2

Caption: Schematic of hypothetical signaling pathway linking cytochrome P-450 (CYP) 4 activation and 20-HETE-induced protection from apoptosis. Our laboratory has previously shown 20-HETE to be generated by CYP4 activation in PA endothelial cells (). Our laboratory's prior studies have also demonstrated that 20-HETE activates Rac and translocates NADPH oxidase, generates ROS in an NADPH oxidase-dependent manner (), and activates Akt (). In this study, we hypothesized that 20-HETE protects BPAECs from apoptosis through activation of PI3 and Akt and through generation of ROS. Our results provide evidence that 20-HETE activates the pathways as they appear in the schematic, together resulting in decreased apoptosis through ROS-dependent mechanisms.
